X-linked congenital hemolytic anemia
KEGG disease H02658
Category: Hematologic disease

X-linked congenital hemolytic anemia (HACXL) is a recently reported hemolytic anemia caused by mutations in the ATP11C. ATP11C encodes a major flippase in human erythrocytes. Flippase transports phospholipids from the outer to the inner leaflet of the lipid bilayer and maintains asymmetric distribution of phospholipids in the plasma membrane.

[Genes]
  ATP11C (ATPase phospholipid transporting 11C (ATP11C blood group))

[Networks]
  Efferocytosis (nt06535)

[Classification]
  Human diseases in ICD-11 classification > 03 Diseases of the blood or blood-forming organs > Anaemias or other erythrocyte disorders > Haemolytic anaemias > Congenital haemolytic anaemia > 3A10  Hereditary haemolytic anaemia
  Pathway-based classification of diseases > Cellular process > nt06535  Efferocytosis

[Cross-references]
  ICD-11: 3A10.Y
  MeSH: D000745
  OMIM: 301015

[References]
  Arashiki N et al. ATP11C is a major flippase in human erythrocytes and its defect causes congenital hemolytic anemia. Haematologica 101:559-65 (2016) doi:10.3324/haematol.2016.142273
  Arashiki N et al. ATP11C T418N, a gene mutation causing congenital hemolytic anemia, reduces flippase activity due to improper membrane trafficking. Biochem Biophys Res Commun 516:705-712 (2019) doi:10.1016/j.bbrc.2019.06.092
